Organism: Shewanella baltica (strain OS195)

Sub-pathway: deamido-NAD(+) from nicotinate D-ribonucleotide
Step 1 of 1: Probable nicotinate-nucleotide adenylyltransferase, gene nadD (Sbal195_3450), UniProt A9L004, EC 2.7.7.18
  nicotinate beta-D-ribonucleotide + ATP + H(+) = deamido-NAD(+) + diphosphate [RHEA:22860]
  Evidence for the pathway: by sequence model

Sub-pathway: NAD(+) from deamido-NAD(+) (ammonia route)
Step 1 of 1: NH(3)-dependent NAD(+) synthetase, gene nadE (Sbal195_2658), UniProt A9L564, EC 6.3.1.5
  deamido-NAD(+) + NH4(+) + ATP = AMP + diphosphate + NAD(+) + H(+) [RHEA:21188]
  Evidence for the pathway: by sequence model

Pathway: NAD(+) biosynthesis (cofactor biosynthesis) in Shewanella baltica (strain OS195).
